Decreased, mitochondrial oxidative phosphorylation leads to Increase, Mitochondrial dysfunction
Key event relationship 1956, AOP-Wiki
Upstream event: Decreased, mitochondrial oxidative phosphorylation
Downstream event: Increase, Mitochondrial dysfunction

Part of:
- Mitochondrial complex inhibition leading to liver injury (AOP 273)